menaquinol-10 biosynthesis (MetaCyc pathway; reactions matched in BKMS-react)

- 1,4-dihydroxy-2-naphthoate polyprenyltransferase (EC 2.5.1.74) [Escherichia coli K-12 menA; Bacillus subtilis subsp. subtilis str. 168 menA]: all-trans-decaprenyl diphosphate + 1,4-dihydroxy-2-naphthoate + H+ = demethylmenaquinol-10 + diphosphate + CO2
   note: natural substrates
   ids: MetaCyc RXN-9358
- demethylmenaquinone methyltransferase (EC 2.1.1.163) [Escherichia coli K-12 ubiE; Bacillus subtilis subsp. subtilis str. 168 menG]: S-adenosyl-L-methionine + demethylmenaquinol-10 = H+ + menaquinol-10 + S-adenosyl-L-homocysteine
   note: natural substrates
   ids: MetaCyc RXN-9361
Gene names in square brackets are Swiss-Prot proteins with that EC number.